GDF15
Organism: Homo sapiens

Complexes listed under this subunit:
- GDF15 x2 [PDB; PDB:5vt2]
- GFRAL, GDF15 [PDB; PDB:5vz4]